Increase, Site of Contact Nasal Tumors
Key event 872, AOP-Wiki

Level of organisation: Organ
Organ: olfactory organ
Component: process neoplasm (MP:0002006), object olfactory segment of nasal mucosa (UBERON:0005386), action increased
Upstream events: Increase, Mutations in Critical Genes; Increase, Cell Proliferation
Taxa (evidence): rat (high), mouse (low), human (low)

Part of:
- Intracellular Acidification Induced Olfactory Epithelial Injury Leading to Site of Contact Nasal Tumors (AOP 136, as adverse outcome)